microRNA: hsa-miR-4662a-3p
Species: Mus musculus
Database: miRTarBase
Content: experimentally tested microRNA to target interactions; genes are those of the organism named

Weak evidence from HITS-CLIP聽, PMID 24038734 (1):
- Ddit4 (DNA-damage-inducible transcript 4)
